Ortholog: leucine-rich repeat transmembrane neuronal protein 1/2
KEGG ortholog K16665
Symbol: LRRTM1_2

## Functional classification
  KEGG Orthology (KO) > Not Included in Pathway or Brite > Unclassified: signaling and cellular processes > Signaling proteins

## Genes in model organisms
  Homo sapiens (human): LRRTM2, LRRTM1
  Mus musculus (house mouse): Lrrtm2, Lrrtm1
  Rattus norvegicus (rat): Lrrtm1, Lrrtm2
  Danio rerio (zebrafish): lrrtm2, lrrtm1

## References
  Lauren J et al. A novel gene family encoding leucine-rich repeat transmembrane proteins differentially expressed in the nervous system. Genomics 81:411-21 (2003) doi:10.1016/S0888-7543(03)00030-2
